MNXR112901: 2-hydroxyethylphosphonate:NAD+ oxidoreductase

Reaction: NADH (MNXM10) + H(+) (MNXM1) + phosphonoacetaldehyde (MNXM803) = 2-hydroxyethylphosphonate (MNXM2067) + NAD(+) (MNXM8)
Mass and charge balanced.
Compounds:
- NADH (MNXM10; chebi:57945), C21H27N7O14P2, charge -2, SMILES NC(=O)C1=CN([C@@H]2O[C@H](COP(=O)([O-])OP(=O)([O-])OC[C@H]3O[C@@H](N4C=NC5=C4N=CN=C5N)[C@H](O)[C@@H]3O)[C@@H](O)[C@H]2O)C=CC1
- H(+) (MNXM1; mnx:PROTON), H, charge 1, SMILES [H+]
- phosphonoacetaldehyde (MNXM803; chebi:58383), C2H4O4P, charge -1, SMILES O=CCP(=O)([O-])O
- 2-hydroxyethylphosphonate (MNXM2067; chebi:60991), C2H6O4P, charge -1, SMILES O=P([O-])(O)CCO
- NAD(+) (MNXM8; chebi:57540), C21H26N7O14P2, charge -1, SMILES NC(=O)C1=CC=C[N+]([C@@H]2O[C@H](COP(=O)([O-])OP(=O)([O-])OC[C@H]3O[C@@H](N4C=NC5=C4N=CN=C5N)[C@H](O)[C@@H]3O)[C@@H](O)[C@H]2O)=C1
EC numbers: 1.1.1.309 (phosphonoacetaldehyde reductase (NADH))

The same reaction in each source database:
- KEGG R09478 (2-hydroxyethylphosphonate:NAD+ oxidoreductase): 2-Hydroxyethylphosphonate + NAD+ <=> Phosphonoacetaldehyde + NADH + H+
- MetaCyc RXN-9009: 2-hydroxyethylphosphonate + NAD+ <=> phosphonoacetaldehyde + NADH + H+
- Rhea 28078: 2-hydroxyethylphosphonate + NAD(+) = phosphonoacetaldehyde + NADH + H(+)
- ModelSEED rxn16322 (2-hydroxyethylphosphonate:NAD+ oxidoreductase; PhpC; R09478; phosphonoacetaldehyde reductase (NADH)): NAD + 2-Hydroxyethylphosphonate = NADH + H+ + Phosphonoacetaldehyde
